IDs (inhibitor of DNA binding dominant negative helix-loop-helix homologs)
Signalling relations curated in SPIKE. Organism: Homo sapiens.
Members of the ID family inhibit the functions of basic helix-loop-helix transcription factors in a dominant-negative manner by suppressing their heterodimerization partners through the HLH domains.

- Family with members: ID1, ID2, ID3, ID4